A KEGG ortholog group

Functional classification
- KEGG Orthology (KO) > Brite Hierarchies > Protein families: genetic information processing > Membrane trafficking
- Membrane trafficking > Others > Actin-binding proteins > Nucleation-promoting factors (NPFs)

Name of this ortholog: myosin tail region-interacting protein MTI1
KEGG ortholog K20521
Symbol: BBC1, MTI1

Genes in model organisms
- Saccharomyces cerevisiae (budding yeast): BBC1
- Schizosaccharomyces pombe (fission yeast): bbc1

Cross-references
- GO: 0017024

References
- Mochida J et al. The novel adaptor protein, Mti1p, and Vrp1p, a homolog of Wiskott-Aldrich syndrome protein-interacting protein (WIP), may antagonistically regulate type I myosins in Saccharomyces cerevisiae. Genetics 160:923-34 (2002) PMID:11901111
